Pathway: osmoregulated periplasmic glucan (OPG) biosynthesis
Organism: Escherichia coli O1:K1 / APEC

Class: Glycan metabolism

Member: Glucans biosynthesis protein C, gene mdoC (Ecok1_09410), UniProt A1A9U5, EC 2.1.-.-
  Location: Cell membrane; Multi-pass membrane protein
  Function: Necessary for the succinyl substitution of periplasmic glucans. Could catalyze the transfer of succinyl residues from the cytoplasmic side of the membrane to the nascent glucan backbones on the periplasmic side of the membrane.
  Evidence for the pathway: by sequence model
Member: Glucans biosynthesis protein D, gene mdoD (Ecok1_13780), UniProt A1AB32
  Location: Periplasm
  Function: Probably involved in the control of the structural glucose backbone of osmoregulated periplasmic glucans (OPGs).
  Evidence for the pathway: by sequence model
Member: Glucans biosynthesis protein G, gene mdoG (Ecok1_09420), UniProt A1A9U6
  Location: Periplasm
  Function: Involved in the biosynthesis of osmoregulated periplasmic glucans (OPGs).
  Evidence for the pathway: by sequence model
